DNA-dependent histone reading by MSL3
GO-CAM causal activity model. Organism: Drosophila melanogaster.
It is the MSL3 chromodomain that binds H3K36me3 and it is a distinct domain of MSL3 called the chromo barrel domain of MSL3 that binds H4K20me1
Gene products: FBgn0001200, Set2, mof, msl-2, msl-3

Activities in causal order:
1. histone H4K16 acetyltransferase activity, enabled by mof [direct assay: PMID 10882077]
   occurs in: chromatin [PMID 10882077]
   part of: dosage compensation by hyperactivation of X chromosome [PMID 18510926, PMID 32502394]
   removes input for (-) step 3 (msl-3 histone H4K20me1 reader activity) [direct assay: PMID 20657587]
2. sequence-specific double-stranded DNA binding, enabled by msl-2 (part of MSL complex) [direct assay: PMID 25452275]
   occurs in: chromatin [PMID 25452275]
   part of: dosage compensation by hyperactivation of X chromosome [PMID 37602401]
   is constitutively upstream of step 3 (msl-3 histone H4K20me1 reader activity) [direct assay: PMID 25452275]
3. histone H4K20me1 reader activity, enabled by msl-3 (part of MSL complex) [direct assay: PMID 20657587, PMID 20943666]
   input: FBgn0001200 [PMID 20657587]
   occurs in: chromatin [PMID 20657587]
   part of: dosage compensation by hyperactivation of X chromosome [PMID 17936709, PMID 19029895]
4. histone H3K36 trimethyltransferase activity, enabled by Set2 [direct assay: PMID 17936709]
   occurs in: chromatin [PMID 17936709]
   part of: dosage compensation by hyperactivation of X chromosome [PMID 17936709]
   provides input for step 5 (msl-3 histone H3K36me3 reader activity) [direct assay: PMID 17936709]
5. histone H3K36me3 reader activity, enabled by msl-3 (part of MSL complex) [direct assay: PMID 17936709]
   occurs in: chromatin [PMID 17936709]
   part of: dosage compensation by hyperactivation of X chromosome [PMID 17936709]